Organism: Methylobacterium nodulans (strain LMG 21967 / CNCM I-2342 / ORS 2060)

Sub-pathway: lipid IV(A) from (3R)-3-hydroxytetradecanoyl-[acyl-carrier-protein] and UDP-N-acetyl-alpha-D-glucosamine
Step 6 of 6: Tetraacyldisaccharide 4'-kinase, gene lpxK (Mnod_7565), UniProt B8IPK9, EC 2.7.1.130
  a lipid A disaccharide + ATP = a lipid IVA + ADP + H(+) [RHEA:67840]
  Evidence for the pathway: by sequence model

Pathway: lipid IV(A) biosynthesis (glycolipid biosynthesis) in Methylobacterium nodulans (strain LMG 21967 / CNCM I-2342 / ORS 2060).
